Pathway: (R)-camphor biosynthesis
Organism: Salvia officinalis (Sage)

Class: Terpene metabolism

Member: (+)-bornyl diphosphate synthase, chloroplastic, UniProt O81192, EC 5.5.1.8, 4.2.3.121, 4.2.3.116
  (2E)-geranyl diphosphate = (2S,4R)-bornyl diphosphate [RHEA:18209] PMID:9614092
  (2E)-geranyl diphosphate = (1R,4S)-camphene + diphosphate [RHEA:32567] PMID:9614092
  (2E)-geranyl diphosphate = (1R,5R)-alpha-pinene + diphosphate [RHEA:32575] PMID:9614092
  Cofactors: Mg(2+)
  Location: Plastid, chloroplast
  Function: Catalyzes the formation of the (+)-camphor precursor (+)-bornyl diphosphate from geranyl diphosphate. The enzyme also produces significant amounts of (+)-alpha-pinene, (+)-camphene, and (+-)-limonene.
